SLAMF1 (signaling lymphocytic activation molecule family member 1)
Signalling relations curated in SPIKE. Organism: Homo sapiens.

Interacts with: PTPN11 (IP) [PMID 16189514]; SH2D1A [PMID 10607564]; FYN (IP) [PMID 16713569]